Possible Homo sapiens genes, matched automatically to the figure's text: CGAS, ENPP3, ENPP1, SMPDL3A, SLC19A1, ABCC1, IRF3, TBK1

Caption: The cGAS-STING Signaling Cascade. The cGAS-STING pathway is initiated by the accumulation of cytosol double-stranded DNA(dsDNA), which are introduced by virus, bacteria, dead cells, mitochondria and cancer cells, et al. cGAS recognizes dsDNA exposed during pathogen infection or cellular stress, leading to produce the second messenger, 2′3′ cyclic GMP-AMP (cGAMP). Upon accumulation, cGAMP binds to STING located on the endoplasmic reticulum (ER) membrane and facilitates further pathway activation. The binding of cGAMP to STING mediates STING dimerization and translocation from the ER to the Golgi apparatus, where STING forms a complex with TANK-binding kinase 1 (TBK1), which, through auto-phosphorylation and STING phosphorylation, mediates recruitment
Paper: Leveraging the crosstalk between cGAS-STING and pyroptosis by nanomedicine to enhance antitumor immunity. Yumin Wang, et al. J Nanobiotechnology. 2026;24(NA). PMC13227771, F1
Pathway figure: CGAS-STING Signaling Cascade
